Ligand: CD300A
Organism: Homo sapiens
Protein name: CMRF35-like molecule 8

Receptors in cell-cell communication lists:
1. IGSF5 (Immunoglobulin superfamily member 5): listed by Cellinker (via LIANA), NicheNet v2